MNXR151021: adenosylcobalamin-5'-phosphate phosphohydrolase

Reaction: adenosylcob(III)alamin + phosphate = H(+) + adenosylcobalamin 5'-phosphate + H2O
Mass and charge balanced.
EC numbers: 3.1.3.73 (adenosylcobalamin/alpha-ribazole phosphatase)

The same reaction in each source database:
- KEGG R11173 (adenosylcobalamin-5'-phosphate phosphohydrolase): Adenosylcobalamin 5'-phosphate + H2O <=> Cobamide coenzyme + Orthophosphate
- MetaCyc RXN-8770: adenosylcobalamin 5'-phosphate + H2O => adenosylcobalamin + phosphate
- Rhea 30367: adenosylcob(III)alamin 5'-phosphate + H2O = adenosylcob(III)alamin + phosphate
- ModelSEED rxn25133 (adenosylcobalamin/alpha-ribazole phosphatase; CobC; RXN-8770.c; adenosylcobalamin phosphatase; adenosylcobalamin/alpha-ribazole-5'-phosphate phosphohydrolase; alpha-ribazole phosphatase): H2O + adenosylcobalamin 5'-phosphate = Phosphate + Calomide
